NQO1: pathway-derived functional interactions
Reactome functional interaction network. Organism: Homo sapiens.

- NQO1 acts on [activation] TP63.
- NQO1 is acted on by [expression control] FOS, JUND.
- NQO1 is functionally linked, without direction, to [same complex, shared input] ODC1.